MNXR160513: reaction in the MetaNetX namespace

Reaction: Pentadecenoyl-ACP + 6 CO2 + 11 NADP(+) + 6 acyl carrier protein = Propanoyl-ACP + 6 carboxyacetyl-[acyl-carrier protein] + 11 NADPH
Not balanced or not checked.
Compounds:
- Pentadecenoyl-ACP (MNXM1093932; biggM:peneacp)
- CO2 (MNXM13; chebi:16526), CO2, charge 0, SMILES O=C=O
- NADP(+) (MNXM5; chebi:58349), C21H25N7O17P3, charge -3, SMILES NC(=O)C1=CC=C[N+]([C@@H]2O[C@H](COP(=O)([O-])OP(=O)([O-])OC[C@H]3O[C@@H](N4C=NC5=C4N=CN=C5N)[C@H](OP(=O)([O-])[O-])[C@@H]3O)[C@@H](O)[C@H]2O)=C1
- acyl carrier protein (named as in the source reaction)
- Propanoyl-ACP (MNXM1094048; biggM:propacp)
- carboxyacetyl-[acyl-carrier protein] (MNXM731937; chebi:17330), C3H3O3S*, charge 0, SMILES [*]SC(=O)CC(=O)O
- NADPH (MNXM738702; chebi:57783), C21H26N7O17P3, charge -4, SMILES NC(=O)C1=CN([C@@H]2O[C@H](COP(=O)([O-])OP(=O)([O-])OC[C@H]3O[C@@H](N4C=NC5=C4N=CN=C5N)[C@H](OP(=O)([O-])[O-])[C@@H]3O)[C@@H](O)[C@H]2O)C=CC1

The same reaction in each source database:
- BiGG PENEACP: 6 Acyl carrier protein + 6 CO2 CO2 + 11 Nicotinamide adenine dinucleotide phosphate + Pentadecenoyl-ACP = 6 Malonyl-[acyl-carrier protein] + 11 Nicotinamide adenine dinucleotide phosphate - reduced + Propanoyl-ACP
